Gimap3 (MGI:MGI:1932723)
GO-CAM causal activity model. Organism: Mus musculus.

Annotated activities:
- Gimap3 has GTP binding [direct assay: PMID 11238997]
- Gimap3 acts causally upstream of or within mitochondrial DNA metabolic process [mutant phenotype: PMID 20976251]
Other statements:
- Gimap3 (located in mitochondrial outer membrane) [direct assay: PMID 11238997]
- Gimap3 (located in mitochondrion) [high throughput direct assay: PMID 18614015]